Organism: Homo sapiens
Source: HPA subcellular, additional location

Members (2):
- PAF1, PRDM10

Category: Nucleoli fibrillar center;Vesicles